# Ducts
Organism: Homo sapiens
Source: UniProt tissue, tissue

Members (7):
1. BPIFA1, MICA, MUC6, PGLYRP3, PGLYRP4, PRSS8, RNF13